EC 4.2.1.115, UDP-N-acetylglucosamine 4,6-dehydratase (inverting) (SABIO-RK enzyme)
Other names: UDP-N-acetylglucosamine hydro-lyase (inverting; UDP-2-acetamido-2,6-dideoxy-beta-L-arabino-hex-4-ulose-forming); FlaA1
Class: Lyases > Carbon-oxygen lyases > Hydro-lyases

Reactions measured:
- UDP-N-acetyl-D-glucosamine <-> H2O + UDP-2-acetamido-2,6-dideoxy-beta-L-arabino-hex-4-ulose